Heme O biosynthesis in Deinococcus radiodurans (strain ATCC 13939 / DSM 20539 / JCM 16871 / CCUG 27074 / LMG 4051 / NBRC 15346 / NCIMB 9279 / VKM B-1422 / R1)

Class: Porphyrin-containing compound metabolism

Sub-pathway: heme O from protoheme
Step 1 of 1: Protoheme IX farnesyltransferase, gene ctaB (DR_2618), UniProt Q9RR78, EC 2.5.1.141
  heme b + (2E,6E)-farnesyl diphosphate + H2O = Fe(II)-heme o + diphosphate [RHEA:28070]
  Location: Cell membrane; Multi-pass membrane protein
  Evidence for the pathway: by sequence model
